Pathway figure: TRPM8 expression along the olfactory‐amygdala pathway and testosterone‐dependent TRPM8 signaling in the wild type and TRPM8−/− mice
Paper: TRPM8 as the rapid testosterone signaling receptor: Implications in the regulation of dimorphic sexual and social behaviors. Adithya Mohandass, et al. FASEB J. 2020 Aug;34(8):10887-10906. PMC7496617, F8

Caption: TRPM8 expression along the olfactory‐amygdala pathway and testosterone‐dependent TRPM8 signaling in the wild type and TRPM8−/− mice. A, schematic representation of TRPM8 expression in the olfactory epithelium (OE), olfactory bulb (OB), and the amygdala (Amy). Abbreviations: medial preoptic area (MPOA); ventral tegmental area (VTA); vomeronasal organ (VNO); accessory olfactory bulb (AOB); hypothalamus (Hypo). B, a proposed model for the role of TRPM8 in testosterone (T)‐induced reward mechanism, which is diminished in TRPM8−/− (TRPM8‐KO), leading to a delayed sexual satiety. C, molecular models of testosterone‐dependent signaling in the WT (left) and TRPM8−/− (right) mice. In the WT mice, testosterone‐induced TRPM8 activity results in rapid Ca2+ or Na+ influx. PIP2 regulates this activity as the prime TRPM8 gating co‐factor with all its known agonists. In addition, testosterone (T) taken up by the cell is converted to dihydrotestosterone (DHT) by 5α‐reductase (5αR) and estradiol (E) by aromatase (Aro). DHT can bind to the transcription factor Androgen Receptor (AR), with subsequent activation of the target genes at the Androgen Receptor Elements (ARE). E can bind to its cognate receptors, Estrogen Receptors (ER), and regulate their target genes via interacting with the Estrogen Receptor Elements (ERE). In TRPM8 knockout mice (right panel), the lack of functional TRPM8 results in diminished rapid testosterone signaling and enhanced levels of testosterone as well as its metabolic products DHT and E, leading to enhanced activation of AR and ER at least in some cell populations
